Pathway figure: Core Hippo pathway
Paper: Hippo signaling in the kidney: the good and the bad. Jenny S. Wong, et al. Am J Physiol Renal Physiol. 2016 Aug 1;311(2):F241-F248. PMC5005280, F3
Automatic matches of the figure's words to Homo sapiens gene names (unchecked): NF2, LATS1, TEAD1, TEAD2, TEAD4, TEAD3

Caption: The core Hippo pathway. KIBRA/NF2 promote phosphorylation and activation of MST 1/2 and Sav1. This in turn phosphorylates and activates LATS1/2 and MOB1. LATS 1/2 phosphorylates YAP/TAZ, leading to its cytoplasmic sequestration, inactivation, and degradation. When YAP/TAZ are dephosphorylated, they enter the nucleus to induce gene transcription by interacting with TEAD1-4 transcription factors.
